Target: PANX1
Organism: Homo sapiens
Identifier: Q96RD7
Protein name: Pannexin-1

Regulation collected from pathway and interaction resources:
- SRC (Proto-oncogene tyrosine-protein kinase Src) activates PANX1 [PhosphoSite, REACH, SIGNOR, Sparser; PMID 30814251, 26242575]
- AR (Androgen receptor) regulates transcription of PANX1 [HTRIdb; PMID 20610535]
- Phosphorylation at Tyr199 by SRC [PhosphoSite, REACH, SIGNOR, Sparser; PMID 26242575, 30814251]
- Phosphorylation at Tyr309 by SRC [PhosphoSite]
- Binding partners, no direction known: PANX1 [HINT, IntAct; PMID 32203128, 32231289, 32246089, 32284561, 32494015, 33947837, 35133866]

Intercellular roles and location: cell surface, extracellular, gap junction, intracellular, ion channel, plasma membrane, plasma membrane transmembrane, receptor, transmembrane, transporter